Enoyl-[acyl-carrier-protein] reductase [NADH] (fabI, PA1806); also called NADH-dependent enoyl-ACP reductase

Organism: Pseudomonas aeruginosa PAO1
Location: Cell inner membrane; Peripheral membrane protein
General function: Involved in enoyl-[acyl-carrier-protein] reductase (NADH) activity
Specific function: Acyl-[acyl-carrier-protein] + NAD(+) = trans- 2,3-dehydroacyl-[acyl-carrier-protein] + NADH

Reactions:
Butyryl-[acp] + NAD <=> But-2-enoyl-[acyl-carrier protein] + NADH + Hydrogen ion
Dodecanoyl-[acyl-carrier protein] + NAD <=> trans-Dodec-2-enoyl-[acp] + NADH + Hydrogen ion
Hexanoyl-[acp] + NAD <=> trans-Hex-2-enoyl-[acp] + NADH + Hydrogen ion
Octanoyl-[acp] + NAD <=> trans-Oct-2-enoyl-[acp] + NADH + Hydrogen ion
Decanoyl-[acp] + NAD <=> trans-Dec-2-enoyl-[acp] + NADH + Hydrogen ion
Tetradecanoyl-[acp] + NAD <=> trans-Tetradec-2-enoyl-[acp] + NADH + Hydrogen ion
Hexadecanoyl-[acp] + NAD <=> trans-Hexadec-2-enoyl-[acp] + NADH + Hydrogen ion
(2E)-Octadecenoyl-[acp] + NADH + Hydrogen ion <=> Octadecanoyl-[acyl-carrier protein] + NAD
Acyl-[acyl-carrier protein] + NAD <=> trans-2,3-Dehydroacyl-[acyl-carrier protein] + NADH + Hydrogen ion
Glutaryl-[acp] methyl ester + NADP <= NADPH + Hydrogen ion + Enoylglutaryl-[acp] methyl ester
NADPH + Hydrogen ion + an enoylpimeloyl-[acp] methyl ester => NADP + a pimeloyl-[acp] methyl ester
trans-2-enoyl-[acyl-carrier protein] + Hydrogen ion + NADPH => NADP + 2,3,4-saturated fatty acyl-[acp]
trans-?3-cis-?5-dodecenoyl-[acp] + Hydrogen ion + NADH => cis-?5-dodecenoyl-[acp]? + NAD
trans-?3-cis-?7-tetradecenoyl-[acp] + Hydrogen ion + NADH => NAD + cis-?7-tetradecenoyl-[acp]?
trans-?3-cis-?9-hexadecenoyl-[acp] + Hydrogen ion + NADH => NAD + a palmitoleoyl-[acp]?
cis-vaccen-2-enoyl-[acp] + Hydrogen ion + NADH => NAD + a cis-vaccenoyl-[acp]
trans-2-enoyl-[acyl-carrier protein] + Hydrogen ion + NADH => NAD + 2,3,4-saturated fatty acyl-[acp]
crotonyl-[acp] + Hydrogen ion + NADH => NAD + butyryl-[acp]
trans hex-2-enoyl-[acp] + Hydrogen ion + NADH => NAD + hexanoyl-[acyl-carrier-protein]
trans oct-2-enoyl-[acp] + Hydrogen ion + NADH => NAD + Octanoyl-[acyl-carrier protein]
a trans-?2-decenoyl-[acp]? + Hydrogen ion + NADH => NAD + decanoyl-[acp]
trans dodec-2-enoyl-[acp] + Hydrogen ion + NADH => NAD + dodecanoyl-[acp]?
trans tetradec-2-enoyl-[acp] + Hydrogen ion + NADH => NAD + myristoyl-[acp]
Hydrogen ion + NADH + trans hexadecenoyl-[acp] => NAD + palmitoyl-[acp]
But-2-enoyl-[acyl-carrier protein] + Hydrogen ion + NADH => Butyryl-ACP (n-C4:0ACP) + NAD
But-2-enoyl-[acyl-carrier protein] + Hydrogen ion + NADPH => Butyryl-ACP (n-C4:0ACP) + NADP
Hydrogen ion + NADH + trans-3-cis-11-vacceoyl-[acyl-carrier protein] => NAD + cis-octadec-11-enoyl-[acyl-carrier protein] (n-C18:1)
Hydrogen ion + NADH + trans-3-cis-5-dodecenoyl-[acyl-carrier protein] => cis-dodec-5-enoyl-[acyl-carrier protein] (n-C12:1) + NAD
Hydrogen ion + NADH + trans-3-cis-7-myristoleoyl-[acyl-carrier protein] => NAD + cis-tetradec-7-enoyl-[acyl-carrier protein] (n-C14:1)
Hydrogen ion + NADH + trans-3-cis-9-palmitoleoyl-[acyl-carrier protein] => cis-hexadec-9-enoyl-[acyl-carrier protein] (n-C16:1) + NAD
Hydrogen ion + NADH + trans-Dec-2-enoyl-[acyl-carrier protein] => Decanoyl-ACP (n-C10:0ACP) + NAD
Hydrogen ion + NADH + trans-Dodec-2-enoyl-[acyl-carrier protein] => Dodecanoyl-ACP (n-C12:0ACP) + NAD
Hydrogen ion + NADH + trans-Hex-2-enoyl-[acyl-carrier protein] => Hexanoyl-ACP (n-C6:0ACP) + NAD
Hydrogen ion + NADH + trans-Hexadec-2-enoyl-[acyl-carrier protein] => NAD + Palmitoyl-ACP (n-C16:0ACP)
Hydrogen ion + NADH + trans-Oct-2-enoyl-[acyl-carrier protein] => NAD + Octanoyl-ACP (n-C8:0ACP)
Hydrogen ion + NADH + trans-octadec-2-enoyl-[acyl-carrier protein] => NAD + Octadecanoyl-ACP (n-C18:0ACP)
Hydrogen ion + NADH + trans-Tetradec-2-enoyl-[acyl-carrier protein] => Myristoyl-ACP (n-C14:0ACP) + NAD
Hydrogen ion + NADPH + trans-3-cis-11-vacceoyl-[acyl-carrier protein] => NADP + cis-octadec-11-enoyl-[acyl-carrier protein] (n-C18:1)
Hydrogen ion + NADPH + trans-3-cis-5-dodecenoyl-[acyl-carrier protein] => cis-dodec-5-enoyl-[acyl-carrier protein] (n-C12:1) + NADP
Hydrogen ion + NADPH + trans-3-cis-7-myristoleoyl-[acyl-carrier protein] => NADP + cis-tetradec-7-enoyl-[acyl-carrier protein] (n-C14:1)
Hydrogen ion + NADPH + trans-3-cis-9-palmitoleoyl-[acyl-carrier protein] => cis-hexadec-9-enoyl-[acyl-carrier protein] (n-C16:1) + NADP
Hydrogen ion + NADPH + trans-Dec-2-enoyl-[acyl-carrier protein] => Decanoyl-ACP (n-C10:0ACP) + NADP
Hydrogen ion + NADPH + trans-Dodec-2-enoyl-[acyl-carrier protein] => Dodecanoyl-ACP (n-C12:0ACP) + NADP
Hydrogen ion + NADPH + trans-Hex-2-enoyl-[acyl-carrier protein] => Hexanoyl-ACP (n-C6:0ACP) + NADP
Hydrogen ion + NADPH + trans-Hexadec-2-enoyl-[acyl-carrier protein] => NADP + Palmitoyl-ACP (n-C16:0ACP)
Hydrogen ion + NADPH + trans-Oct-2-enoyl-[acyl-carrier protein] => NADP + Octanoyl-ACP (n-C8:0ACP)
Hydrogen ion + NADPH + trans-octadec-2-enoyl-[acyl-carrier protein] => NADP + Octadecanoyl-ACP (n-C18:0ACP)
Hydrogen ion + NADPH + trans-Tetradec-2-enoyl-[acyl-carrier protein] => Myristoyl-ACP (n-C14:0ACP) + NADP
Enoylglutaryl-[acyl-carrier protein] methyl ester + Hydrogen ion + NADPH => Glutaryl-[acyl-carrier protein] methyl ester + NADP
Enoylpimeloyl-[acyl-carrier protein] methyl ester + Hydrogen ion + NADPH => NADP + Pimeloyl-[acyl-carrier protein] methyl ester
Acyl-[acyl-carrier-protein] + NAD => trans-2,3-dehydroacyl-[acyl-carrier-protein] + NADH